Phospholipid metabolism in Picosynechococcus sp. (strain ATCC 27264 / PCC 7002 / PR-6) (Agmenellum quadruplicatum)

Class: Lipid metabolism

Member: Phosphate acyltransferase, gene plsX (SYNPCC7002_A0526), UniProt B1XPH6, EC 2.3.1.274
  a fatty acyl-[ACP] + phosphate = an acyl phosphate + holo-[ACP] [RHEA:42292]
  Location: Cytoplasm
  Evidence for the pathway: by sequence model
